# protease subunit HflK (hflK, PA4942)

Organism: Pseudomonas aeruginosa PAO1
Location: Unknown
General function: negative regulation of proteolysis

## Reactions
a protein + H2O => n a peptide
a protein + H2O => a peptide
an oligopeptide + H2O => a peptide

## Gene Ontology
Component: membrane; integral component of membrane
Process: negative regulation of proteolysis